Transferred to 1.7.1.12
EC 1.6.6.13
Class: Oxidoreductases > Acting on NADH or NADPH > With a nitrogenous group as acceptor

Comment:
Transferred entry: N-hydroxy-2-acetamidofluorene reductase. Now EC 1.7.1.12, N-hydroxy-2-acetamidofluorene reductase

History:
EC 1.6.6.13 created 1989, deleted 2002
